EC 5.3.99.8: capsanthin/capsorubin synthase

Reaction catalysed:
- all-trans-violaxanthin = all-trans-capsorubin
- all-trans-antheraxanthin = all-trans-capsanthin
Other names: capsanthin-capsorubin synthase; CCS; ketoxanthophyll synthase
Comments:
- Induced during chromoplast differentiation in plants.
- Isomerization of the epoxide ring of violaxanthin gives the cyclopentyl-ketone of capsorubin or capsanthin.
Class: Isomerases (EC 5.-.-.-) > Intramolecular oxidoreductases (EC 5.3.-.-) > Other intramolecular oxidoreductases (EC 5.3.99.-)
Rhea reactions: all-trans-antheraxanthin = all-trans-capsanthin (RHEA:17373); all-trans-violaxanthin = all-trans-capsorubin (RHEA:21752)
Cofactors recorded on its proteins: FAD (1), NADPH (1)
Pathways recorded on its proteins:
- Carotenoid biosynthesis; capsanthin biosynthesis; capsanthin from antheraxanthin (2)
- Carotenoid biosynthesis; capsorubin biosynthesis; capsorubin from violaxanthin (2)

Swiss-Prot proteins (2 in 2 organisms):
- Capsicum annuum (Capsicum pepper): CCS (Q42435)
- Citrus sinensis (Sweet orange) (Citrus aurantium var. sinensis): CCS (Q9SEA0)
